RHEA:13197: UDP-sulfoquinovose synthase

Enzyme classification: EC 3.13.1.1, UDP-sulfoquinovose synthase
Equation: sulfite + UDP-alpha-D-glucose + H(+) = UDP-alpha-D-6-sulfoquinovose + H2O
Left side:
- sulfite: CHEBI:17359; formula O3S, charge -2; SMILES O=S([O-])[O-]
- UDP-alpha-D-glucose [UDP-α-D-glucose(2−)]: CHEBI:58885; formula C15H22N2O17P2, charge -2; SMILES O=c1ccn([C@@H]2O[C@H](COP(=O)([O-])OP(=O)([O-])O[C@H]3O[C@H](CO)[C@@H](O)[C@H](O)[C@H]3O)[C@@H](O)[C@H]2O)c(=O)[nH]1
- H(+) [hydron]: CHEBI:15378; formula H, charge 1; SMILES [H+]
Right side:
- UDP-alpha-D-6-sulfoquinovose [UDP-6-sulfoquinovose(3−)]: CHEBI:60009; formula C15H21N2O19P2S, charge -3; SMILES O=c1ccn([C@@H]2O[C@H](COP(=O)([O-])OP(=O)([O-])O[C@H]3O[C@H](CS(=O)(=O)[O-])[C@@H](O)[C@H](O)[C@H]3O)[C@@H](O)[C@H]2O)c(=O)[nH]1
- H2O [water]: CHEBI:15377; formula H2O, charge 0; SMILES O
Reaction SMILES (left to right): O=S([O-])[O-].O=C1C=CN([C@@H]2O[C@H](COP(=O)([O-])OP(=O)([O-])O[C@H]3O[C@H](CO)[C@@H](O)[C@H](O)[C@H]3O)[C@@H](O)[C@H]2O)C(=O)N1.[H+]>>O=C1C=CN([C@@H]2O[C@H](COP(=O)([O-])OP(=O)([O-])O[C@H]3O[C@H](CS(=O)(=O)[O-])[C@@H](O)[C@H](O)[C@H]3O)[C@@H](O)[C@H]2O)C(=O)N1.[H]O[H]
Status: approved, chemically balanced.
Gene Ontology function: GO:0046507 UDPsulfoquinovose synthase activity
Cross-references: KEGG R05775; MetaCyc RXN-1223

Enzymes curated in Swiss-Prot (3 proteins, 3 organisms):
- Sulfolobus acidocaldarius (strain ATCC 33909 / DSM 639 / JCM 8929 / NBRC 15157 / NCIMB 11770): agl3, UDP-sulfoquinovose synthase (Q4JBJ3; experimental; PMID:22059775, PMID:25605538)
- Arabidopsis thaliana (Mouse-ear cress): SQD1, UDP-sulfoquinovose synthase, chloroplastic (O48917)
- Spinacia oleracea (Spinach): SQD1, UDP-sulfoquinovose synthase, chloroplastic (Q84KI6)

Literature: PMID:10557279, PMID:9465123, PMID:10462438
